# Sulfachlorpyridazine (USP/INN)
KEGG drug D05948
Also called: Nefrosul (TN)

[Properties]
Formula: C10H9ClN4O2S
Exact mass: 284.0135
Mol weight: 284.7221

[Efficacy]
Antibacterial (veterinary)

[Targets]
dihydropteroate synthase

[Pathways of the targets]
Folate biosynthesis (ko00790)

[Classification]
Antimicrobials > Antibacterials > Folic acid biosynthesis inhibitor > Other sulfonamide

[Cross-references]
CAS: 80-32-0
PubChem: 47207606
ChEBI: 59057
LigandBox: D05948
NIKKAJI: J5.242F
